IC-asc-C9-CoA + O2 = IC-asc-DeltaC9-CoA + H2O2
Rhea reaction RHEA:66236

Left side:
- IC-asc-C9-CoA [IC-asc-C9-CoA(4−)]: CHEBI:166973; formula C45H63N8O22P3S, charge -4; SMILES C[C@H](CCCCCCC(=O)SCCNC(=O)CCNC(=O)[C@H](O)C(C)(C)COP(=O)([O-])OP(=O)([O-])OC[C@H]1O[C@@H](n2cnc3c(N)ncnc32)[C@H](O)[C@@H]1OP(=O)([O-])[O-])O[C@@H]1O[C@@H](C)[C@H](OC(=O)c2c[nH]c3ccccc23)C[C@H]1O
- O2 [dioxygen]: CHEBI:15379; formula O2, charge 0; SMILES O=O
Right side:
- IC-asc-DeltaC9-CoA [IC-asc-ΔC9-CoA(4−)]: CHEBI:166974; formula C45H61N8O22P3S, charge -4; SMILES C[C@H](CCCC/C=C/C(=O)SCCNC(=O)CCNC(=O)[C@H](O)C(C)(C)COP(=O)([O-])OP(=O)([O-])OC[C@H]1O[C@@H](n2cnc3c(N)ncnc32)[C@H](O)[C@@H]1OP(=O)([O-])[O-])O[C@@H]1O[C@@H](C)[C@H](OC(=O)c2c[nH]c3ccccc23)C[C@H]1O
- H2O2 [hydrogen peroxide]: CHEBI:16240; formula H2O2, charge 0; SMILES OO
Reaction SMILES (left to right): C[C@H](CCCCCCC(=O)SCCNC(=O)CCNC(=O)[C@H](O)C(C)(C)COP(=O)([O-])OP(=O)([O-])OC[C@H]1O[C@@H](N2C=NC3=C2N=CN=C3N)[C@H](O)[C@@H]1OP(=O)([O-])[O-])O[C@@H]1O[C@@H](C)[C@H](OC(=O)/C2=C/NC3=C2C=CC=C3)C[C@H]1O.O=O>>C[C@H](CCCC/C=C/C(=O)SCCNC(=O)CCNC(=O)[C@H](O)C(C)(C)COP(=O)([O-])OP(=O)([O-])OC[C@H]1O[C@@H](N2C=NC3=C2N=CN=C3N)[C@H](O)[C@@H]1OP(=O)([O-])[O-])O[C@@H]1O[C@@H](C)[C@H](OC(=O)/C2=C/NC3=C2C=CC=C3)C[C@H]1O.[H]OO[H]
Status: approved, chemically balanced.
Gene Ontology function: GO:0003997 acyl-CoA oxidase activity
Specific form of: a 2,3-saturated acyl-CoA + O2 = a (2E)-enoyl-CoA + H2O2 (RHEA:38959)

Enzymes curated in Swiss-Prot (2 proteins, 1 organisms):
- Caenorhabditis elegans: acox-1.1, Acyl-coenzyme A oxidase acox-1.1 (O62140; experimental; PMID:29863473); acox-3, Acyl-coenzyme A oxidase acox-3 (Q20992; experimental; PMID:29863473)

Literature: PMID:29863473
